Ectoine biosynthesis in Mycobacterium sp. (strain MCS)

Class: Amine and polyamine biosynthesis

Sub-pathway: L-ectoine from L-aspartate 4-semialdehyde
Step 3 of 3: L-ectoine synthase, gene ectC (Mmcs_4192), UniProt Q1B487, EC 4.2.1.108
  (2S)-4-acetamido-2-aminobutanoate = L-ectoine + H2O [RHEA:17281]
  Evidence for the pathway: by sequence model
